Organism: Bos taurus
Type: enzyme
General function: Involved in heparin binding

Associated metabolites
Heparin

Protein: Similar to connective tissue growth factor (UniProt Q862T0, BMDBP01417)